# 2-[[5-methoxy-1-[4-(trifluoromethyl)phenyl]pentylidene]amino]oxyethanamine
Type: chemical
Organism: Homo sapiens
Identifier: CHEBI:93274

Targets:
1. 2-[[5-methoxy-1-[4-(trifluoromethyl)phenyl]pentylidene]amino]oxyethanamine (chemical) down-regulates the activity of SLC6A4 by chemical inhibition. PMID 9537821